Organism: Mus musculus
Assembly: Heterotrimer

Components:
- Fos (Protein c-Fos, UniProt P01101), 1 copy
- Jun (Transcription factor Jun, UniProt P05627), 1 copy
- Nfatc2 (Nuclear factor of activated T-cells, cytoplasmic 2, UniProt Q60591), 1 copy

Evidence: biological system reconstruction evidence based on orthology evidence used in manual assertion (ECO:0005544)
References: PMID 9510247, PMID 14668816, PMID 12370307

Complex: AP-1 transcription factor complex FOS-JUN-NFATC2
Complex Portal accession: CPX-610

Member of the AP-1 transcription factor family which assemble through the homo- or hetrodimerization of proteins containing a characteristic bZIP domain (basic region leucine zipper). Regulates DNA transcription and gene expression of many immuno-response genes.

Properties: Dimerization of bZIP proteins, which is mediated by their leucine zipper domains, is a prerequisite for binding to their cognate DNA enhancer elements, dimerization enables the alpha-helical DNA-binding basic domains to be inserted into adjacent major grooves of the DNA recognition site. The Fos-Jun heterodimer recognises the 5-TGAGTCA-3 DNA motif and grips the major groove with its N-terminal domains. Cooperative interaction of Nfatc2 and Fos-Jun forms a continuous groove for the recognition of 15 base pairs.

Gene Ontology: nucleus (GO:0005634); AP1 complex (GO:0035976); transcriptional activator activity, RNA polymerase II transcription regulatory region sequence-specific binding (GO:0001228); regulation of transcription from RNA polymerase II promoter (GO:0006357); RNA polymerase II transcription regulatory region sequence-specific DNA binding (GO:0000977)